EC 1.14.13.36: 5-O-(4-coumaroyl)-D-quinate 3'-monooxygenase (BRENDA)
Synonyms: 5-O-(4-coumaroyl)-D-quinate/shikimate 3'-hydroxylase, coumaroylquinate (coumaroylshikimate) 3'-monooxygenase